NXF3-NXT2 mRNA nuclear export factor complex
Organism: Homo sapiens
Complex Portal accession: CPX-2612
Assembly: Heterotetramer

Mediates the export of bulk mRNA through direct interactions with both the mRNA cargo and nuclear pore proteins that contain characteristic phenylalanine-glycine repeating sequence motifs (FG-nucleoporins or FG-nups). Also facilitates the export of unspliced retroviral genomic RNA from simple type-D retro-viruses such as SRV-1 that contains a constitutive transport element (CTE), a cis-acting 2-fold symmetric RNA stem–loop motif.

Properties: Two copies of the NXF3-NXT2 heterodimer form an intimate domain-swapped dimer in which the linkers between the NXF3 RRM LRR and NTF2-like RNA binding motifs interact with NXT2, generating a 2-fold symmetric flat platform in which the NXT2 RNA-binding motif NFT2 is aligned with those from NXF3. The FG nucleoporin binding sites are also placed in a structurally compatible location with respect to the proposed RNA binding surface.

Gene Ontology: mRNA binding (GO:0003729); nucleus (GO:0005634); mRNA export from nucleus (GO:0006406); nuclear RNA export factor complex (GO:0042272)

Components:
1. NXF3 (Nuclear RNA export factor 3, UniProt Q9H4D5), 2 copies
2. NXT2 (NTF2-related export protein 2, UniProt Q9NPJ8), 2 copies

hu.MAP: huMAP3_05541.1
Evidence: physical interaction evidence used in manual assertion (ECO:0000353); intact:EBI-10621362